A human gene variant entry

[Variations]
mutations; OmimVar: 613927

[Networks]
Complement cascade (nt06513)

[Diseases]
Classic complement pathway component defects (H00102)
Age-related macular degeneration (H00821)

Name of this variant: C2 mutation
KEGG variant 717v1, Homo sapiens
Type: Loss of function
Gene: C2  complement C2

[References]
Wetsel RA et al. Type II human complement C2 deficiency. Allele-specific amino acid substitutions (Ser189 --> Phe; Gly444 --> Arg) cause impaired C2 secretion. J Biol Chem 271:5824-31 (1996) PMID:8621452
Park DH et al. The Challenges and Promise of Complement Therapeutics for Ocular Diseases. Front Immunol 10:1007 (2019) doi:10.3389/fimmu.2019.01007
